MNXR119114: phospholipase A2

Reaction: (9Z)-octadecenoate (MNXM1364393) + H(+) (MNXM1) + 1-(9Z-octadecenoyl)-sn-glycero-3-phosphoethanolamine (MNXM32955) = 1,2-di-(9Z-octadecenoyl)-sn-glycero-3-phosphoethanolamine (MNXM737425) + H2O (WATER)
Mass and charge balanced.
EC numbers: 3.1.1.4 (phospholipase A2)

The same reaction in each source database:
- MetaCyc RXN-15067 (phospholipase A2): 1-18:1-2-18:1-phosphatidylethanolamine + H2O => 1-(oleoyl)-sn-glycero-3-phosphoethanolamine + oleate + H+
- ModelSEED rxn45167 (phospholipase A2): H2O + 1,2-(9Z-octadecenoyl)-sn-glycero-3-phosphoethanolamine = H+ + Oleate + 1-(9Z-octadecenoyl)-sn-glycero-3-phosphoethanolamine
